MNXR180579: JM_Cre_651

Reaction: ATP [side 1] + L-tyrosine [side 1] = ADP [side 1] + L-tyrosine [side 2]
Not balanced or not checked. Transport between compartments.
Compounds:
- ATP (MNXM3; chebi:30616), C10H12N5O13P3, charge -4, SMILES NC1=NC=NC2=C1N=CN2[C@@H]1O[C@H](COP(=O)([O-])OP(=O)([O-])OP(=O)([O-])[O-])[C@@H](O)[C@H]1O
- L-tyrosine (MNXM76; chebi:58315), C9H11NO3, charge 0, SMILES [NH3+][C@@H](CC1=CC=C(O)C=C1)C(=O)[O-]
- ADP (MNXM40333; chebi:456216), C10H12N5O10P2, charge -3, SMILES NC1=NC=NC2=C1N=CN2[C@@H]1O[C@H](COP(=O)([O-])OP(=O)([O-])[O-])[C@@H](O)[C@H]1O

The same reaction in each source database:
- ModelSEED rxn34130 (JM_Cre_651): ATP [inside] + L-Tyrosine [inside] = ADP [inside] + L-Tyrosine [outside]
